Organism: Homo sapiens
Source: UniProt tissue, tissue

Members (6):
- AP5M1, CSAG2, IL17RE, MDK, SEPTIN10, VRK2

Category: Various tumor cell lines